CSF2RB (colony stimulating factor 2 receptor, beta, low-affinity (granulocyte-macrophage))
Signalling relations curated in SPIKE. Organism: Homo sapiens.

Member of: CSF2R (complex); IL3R-CSF2RB (complex)
Upstream: LYN activates (+) CSF2RB by phosphorylation [Stafford 2002, PMID 11823534]
Upstream: PTPN11 inhibits (-) CSF2RB by dephosphorylation [Bone 1997, PMID 9162089]
Upstream: PTPN6 inhibits (-) CSF2RB by dephosphorylation [Yi 1993, PMID 8246974]
Upstream: SPI1 regulates (effect not stated) CSF2RB by transcription regulation [van Dijk 1998, PMID 9808557]
Interacts with: STAT5B [PMID 10438956]; STAT5A [PMID 10438956]; SHC1 [PMID 10704825]; CSF2 [PMID 18692472]; LYN [PMID 7722458]; CISH [PMID 7796808]; YWHAZ [PMID 10477722]; FCER1G [PMID 19098920]; PTPN11 [PMID 9162089]; PTPN6 [PMID 8246974]; IL3RA [PMID 8649415]; IL5RA [PMID 9516124]; IL3 [PMID 8649415]; KDR [PMID 16007196]; KIT [PMID 10358045]; JAK1 [PMID 9720754]; JAK2 [PMID 7602114]; FES [PMID 7682176]; PRKCB [PMID 10490850]; FYN [PMID 9195918]; HCK [PMID 9195918]; RACK1 [PMID 10490850]